MNXR177842: trans-keto-C61-meroacyl-[acp] synthetase

Reaction: a trans-keto-C61-meroacyl-adenylate (MNXM11199) + ADP (MNXM40333) + ACP (MNXM740696) + phosphate (MNXM9) = a trans-keto-C61-meroacyl-[acp] (MNXM13083) + ATP (MNXM3)
Not balanced or not checked.
EC numbers: 2.3.1.86 (fatty-acyl-CoA synthase system)

The same reaction in each source database:
- ModelSEED rxn26652 (trans-keto-C61-meroacyl-[acp] synthetase; RXN1G-4143.c): ATP + a trans-keto-C61-meroacyl-[acp] = ADP + Phosphate + ACP + CPD1G-408
